Ec W biosynthetic gene cluster from Escherichia coli strain NCTC10444 (MIBiG BGC0003301)

Organism: Escherichia coli strain NCTC10444 (NCBI taxon 562)
Biosynthetic class: ribosomal, RiPP (RiPP type Microcin)
Locus: LR134092.1, positions 3367929-3368252. Evidence linking the locus to the compound: Heterologous expression [doi:10.1007/s12602-025-10549-8]
Annotation: completeness unknown, quality questionable.

Compounds
Ec W: bioactivity: Antibiotic (antibacterial); structure evidence: Other (Heterologous expression ) [doi:10.1007/s12602-025-10549-8]

References: doi:10.1007/s12602-025-10549-8